Polr3d (MGI:MGI:1914315)
GO-CAM causal activity model. Organism: Mus musculus.

Annotated activities:
- Polr3d has chromatin binding; occurs in liver [PMID 22287103]
- Polr3d has chromatin binding; input SO:0000171; occurs in liver [PMID 24107381]
- Polr3d has chromatin binding [GO_REF:0000008]
Other statements:
- Polr3d (located in nucleus) [PMID 22287103]
- Polr3d (part of RNA polymerase III complex) [GO_REF:0000008]